Pathway: coenzyme A biosynthesis
Organism: Thermotoga maritima (strain ATCC 43589 / DSM 3109 / JCM 10099 / NBRC 100826 / MSB8)

Class: Cofactor biosynthesis

Sub-pathway: CoA from (R)-pantothenate
Step 1 of 5: Type III pantothenate kinase, gene coaX (TM_0883), UniProt Q9WZY5, EC 2.7.1.33
  (R)-pantothenate + ATP = (R)-4'-phosphopantothenate + ADP + H(+) [RHEA:16373]
  Cofactors: NH4(+), K(+)
  Location: Cytoplasm
Step 4 of 5: Phosphopantetheine adenylyltransferase, gene coaD (TM_0741), UniProt Q9WZK0, EC 2.7.7.3
  (R)-4'-phosphopantetheine + ATP + H(+) = 3'-dephospho-CoA + diphosphate [RHEA:19801]
  Cofactors: Mg(2+)
  Location: Cytoplasm
  Evidence for the pathway: by sequence model
Step 5 of 5: Dephospho-CoA kinase, gene coaE (TM_1387), UniProt Q9X1A7, EC 2.7.1.24
  3'-dephospho-CoA + ATP = ADP + CoA + H(+) [RHEA:18245]
  Location: Cytoplasm
  Function: Catalyzes the phosphorylation of the 3'-hydroxyl group of dephosphocoenzyme A to form coenzyme A.
  Evidence for the pathway: by sequence model
